Anaphylaxis
KEGG disease H01359
Category: Immune system disease

Anaphylaxis is a severe, life-threatening, systemic allergic reaction that is almost always unanticipated and may lead to death by airway obstruction or vascular collapse. Anaphylaxis can be triggered by a broad range of triggers. Food is the commonest trigger in children and drugs the commonest in adults. In addition to the environmental influences, studies suggest that a complex of genes affects the anaphylactic response. Anaphylaxis occurs as the result of an allergen response, usually immunoglobulin E-mediated, which leads to mast cell and basophil activation and a combination of dermatologic, respiratory, cardiovascular, gastrointestinal, and neurologic symptoms.

Drugs
* Epinephrine

Classification
* Human diseases in ICD-11 classification > 04 Diseases of the immune system > Allergic or hypersensitivity conditions > 4A84  Anaphylaxis

Cross-references
* ICD-11: 4A84
* MeSH: D000707

References
* Ben-Shoshan M and Clarke AE. Anaphylaxis: past, present and future. Allergy 66:1-14 (2011) PMID:20560905 [gene, description, env_factor]
* Arnold JJ and Williams PM. Anaphylaxis: recognition and management. Am Fam Physician 84:1111-8 (2011) PMID:22085665 [description, env_factor, drug]
* Younker J and Soar J. Recognition and treatment of anaphylaxis. Nurs Crit Care 15:94-8 (2010) PMID:20236436 [description, env_factor]
* Simons FE. Anaphylaxis. J Allergy Clin Immunol 125:S161-81 (2010) PMID:20176258 [env_factor]
* Boden SR and Wesley Burks A. Anaphylaxis: a history with emphasis on food allergy. Immunol Rev 242:247-57 (2011) PMID:21682750 [drug]
